Cytidine
Salmo salar, Comparative Toxicogenomics Database, MeSH D003562

Effects on cell and tissue processes:
- [Dichlorodiphenyl Dichloroethylene affects regulation of nucleotide metabolic process] which results in increased abundance of Cytidine, in Hepatocytes, Cells, Cultured (PMID 29148584)
